Electron transport chain
Organism: Danio rerio. WikiPathways WP1339.
This pathway was inferred from Homo sapiens pathway WP111 (r95118)] with a 93.0% conversion rate.
Classified as: electron transport chain pathway

An electron transport chain(ETC) couples a chemical reaction between an electron donor (such as NADH) and an electron acceptor (such as O₂) to the transfer of H⁺ ions across a membrane, through a set of mediating biochemical reactions. These H⁺ ions are used to produce adenosine triphosphate (ATP), the main energy intermediate in living organisms, as they move back across the membrane. 
In mitochondria, it is the conversion of oxygen to water, NADH to NAD+ and succinate to fumarate that drives the transfer of H⁺ ions.
Source: Wikipedia

How the pathway is wired:
- e- -> Ubiquinone
- Ubiquinone -> Cytochrome C
- H⁺ -> H⁺ (catalysed by (cox6b1, cox6c, mt-co2 (COX2), cox5aa, mt-co1 (COX1), cox7a3 (cox7a2l), cox6a1, cox7a1, cox4i1, COX7A3, cox7a2a, cox7b, COX5B, mt-co3 (COX3), cox8b, COX7C))
- H⁺ -> H⁺ + ATP
- H⁺ -> H⁺ (catalysed by (uqcr10, UQCR, uqcrfs1, uqcrc2a, uqcrh, uqcrq, uqcrb, uqcrc1, mt-cyb (CYTB)))
- H⁺ -> H⁺
- H⁺ -> H⁺ (catalysed by (ndufb6, NDUFC1, ndufa8, ndufa3, ndufv2, ndufa6, ndufb9, ndufs6, ndufa2, mt-nd4l, ndufs5, ndufs7, ndufs4, NDUFB1, ndufa9a, ndufb3, NDUFB4, mt-nd6, mt-nd2, ndufab1b, mt-nd5, ndufa12, ndufb7, ndufa1, ndufb5, ndufs3, mt-nd1, ndufv1, ndufs1, ndufa7, mt-nd4, ndufc2, ndufb2, ndufs2, ndufb10, ndufa4l (coxfa4a), ndufa5, ndufv3, ndufa10, mt-nd3, ndufs8a, ndufb8))
- O₂ -> H₂O (also taking part, side not shown in the drawing: Cytochrome C; catalysed by (cox6b1, cox6c, mt-co2 (COX2), cox5aa, mt-co1 (COX1), cox7a3 (cox7a2l), cox6a1, cox7a1, cox4i1, COX7A3, cox7a2a, cox7b, COX5B, mt-co3 (COX3), cox8b, COX7C))
- [TCA Cycle] -> NADH (dashed line)
- NADH -> NAD+ + e- (catalysed by (ndufb6, NDUFC1, ndufa8, ndufa3, ndufv2, ndufa6, ndufb9, ndufs6, ndufa2, mt-nd4l, ndufs5, ndufs7, ndufs4, NDUFB1, ndufa9a, ndufb3, NDUFB4, mt-nd6, mt-nd2, ndufab1b, mt-nd5, ndufa12, ndufb7, ndufa1, ndufb5, ndufs3, mt-nd1, ndufv1, ndufs1, ndufa7, mt-nd4, ndufc2, ndufb2, ndufs2, ndufb10, ndufa4l (coxfa4a), ndufa5, ndufv3, ndufa10, mt-nd3, ndufs8a, ndufb8))
- Succinate -> e-
- FAD + e- -> FADH2
- FADH2 -> FAD + e- (catalysed by (si:dkey-31b16.7, sdha, sdhda, sdhc))

Also drawn, without a connecting line: (slc25a14, slc25a27, UCP3, ucp3 (ucp2), UCP1); (slc25a6, SLC25A6, slc25a4); (cox15, cox11, sco1, surf1, cox17)

Members (98): atp5f1a, ndufb6, atp5mea, slc25a6, cox15, cox6b1, uqcr10, cox6c, si:dkey-21c1.4, atp5po, atp5mc1, ndufc1, atp5f1b, ndufa8, ndufa3, slc25a14, ndufv2, ndufa6, COX2, ndufb9, ndufs6, uqcrfs1, ndufa2, ND4L, ATP8, ndufs5, cox5aa, uqcrc2a, cox11, si:ch211-140m22.7, si:dkey-31b16.7, COX1, cox7a2l, ndufs7, cox6a1, slc25a27, ndufs4, cox7a1, cox4i1, atp5mg, ndufb1, uqcrh, ndufa9a, ndufb3, ndufb4, cox7a2a, ND6, dmac2l, sdha, ND2, ndufab1b, cox7b, uqcrq, slc25a4, uqcrb, ND5, ndufa12, sco1, sdhda, atp5if1a, ndufb7, ndufa1, uqcrc1, ndufb5, COX5B, ATP6, COX3, ndufs3, cox8b, ND1, ndufv1, sdhc, atp5mc3a, surf1, ndufs1, ndufa7, ND4, atp5pd, ndufc2, ndufb2, ndufs2, cox7c, atp5f1d, ndufb10, cox17, coxfa4a, ndufa5, atp5pb, atp5f1e, atp5f1c, ndufv3, ndufa10, ucp2, ND3, ndufs8a, ndufb8, CYTB, ucp1

Compounds: O₂, H⁺, ATP, Succinate, e-, FADH2, FAD, NAD+, H₂O, Cytochrome C, NADH, Ubiquinone

Linked pathways: TCA Cycle
Diagram labels: Complex I; Complex III; Complex IV; Complex II; Complex V ATP Synthase; NADH-Ubiquinone Oxidoreductase; Ubiquinol-Cytochrome C Reductase; Succinate-Ubiquinone Oxidoreductase; Cytochrome C Oxidase; Uncoupling Protein; C subunit; Assembly; binds ATP Synthase beta